Quercetin 7-O-glucoside (cpd02170) in ModelSEED biochemistry

formula C21H19O12, charge -1, mass 466.0; SMILES O=c1c([O-])c(-c2ccc(O)c(O)c2)oc2cc(O[C@@H]3O[C@H](CO)[C@@H](O)[C@H](O)[C@H]3O)cc(O)c12; InChIKey BBFYUPYFXSSMNV-HMGRVEAOSA-M

Synonyms: Quercetin 7-O-beta-D-glucoside; Quercimeritrin; quercimeritrin

KEGG C03430, C12639; MetaCyc CPD-8006

Formed in:
- Quercetin + UDP-GLUCOSE => UDP + 2 H+ + Quercetin 7-O-glucoside (rxn24728, EC 2.4.1.237)
- UDP-glucose + CPD-520 <=> UDP + Quercetin 7-O-glucoside (rxn30950)
- UDP-glucose + Quercetin => UDP + 2 H+ + Quercetin 7-O-glucoside (rxn37929, EC 2.4.1.237)
Consumed in:
- UDP-glucose + Quercetin 7-O-glucoside => UDP + quercetin 3,7-O-diglucoside (rxn45745)